Pathway figure: Boosting Neurogenesis in the Adult Hippocampus Using Antidepressants and Mesenchymal Stem Cells
Paper: Boosting Neurogenesis in the Adult Hippocampus Using Antidepressants and Mesenchymal Stem Cells. Marta Kot, et al. Cells. 2022 Oct;11(20):3234. PMC9600461, F2
Automatic matches of the figure's words to Mus musculus gene names (unchecked): Ctnnb1, Wnt3a, Wnt5a, Wnt7a, Wnt7b, pcp, Frp3, Gsk3b

Caption: Strategies for influencing neurogenesis in the adult hippocampus based on the modulation of the Wnt signaling pathway (The figure was made in Biorender).
